Pathway: L-arginine biosynthesis
Organism: Shewanella baltica (strain OS223)

Class: Amino-acid biosynthesis

Regulator: Arginine repressor, gene argR (Sbal223_3628), UniProt B8EB56
  Location: Cytoplasm
  Function: Regulates arginine biosynthesis genes.

Sub-pathway: L-arginine from L-ornithine and carbamoyl phosphate
Step 2 of 3: Argininosuccinate synthase, gene argG (Sbal223_4011), UniProt B8EBG0, EC 6.3.4.5
  L-citrulline + L-aspartate + ATP = 2-(N(omega)-L-arginino)succinate + AMP + diphosphate + H(+) [RHEA:10932]
  Location: Cytoplasm
  Evidence for the pathway: by sequence model
Step 3 of 3: Argininosuccinate lyase, gene argH (Sbal223_4010), UniProt B8EBF9, EC 4.3.2.1
  2-(N(omega)-L-arginino)succinate = fumarate + L-arginine [RHEA:24020]
  Location: Cytoplasm
  Evidence for the pathway: by sequence model

Sub-pathway: N(2)-acetyl-L-ornithine from L-glutamate
Step 2 of 4: Acetylglutamate kinase, gene argB (Sbal223_4013), UniProt B8EBG2, EC 2.7.2.8
  N-acetyl-L-glutamate + ATP = N-acetyl-L-glutamyl 5-phosphate + ADP [RHEA:14629]
  Location: Cytoplasm
  Function: Catalyzes the ATP-dependent phosphorylation of N-acetyl-L-glutamate.
  Evidence for the pathway: by sequence model
Step 3 of 4: N-acetyl-gamma-glutamyl-phosphate reductase, gene argC (Sbal223_4014), UniProt B8EBG3, EC 1.2.1.38
  N-acetyl-L-glutamate 5-semialdehyde + phosphate + NADP(+) = N-acetyl-L-glutamyl 5-phosphate + NADPH + H(+) [RHEA:21588]
  Location: Cytoplasm
  Function: Catalyzes the NADPH-dependent reduction of N-acetyl-5-glutamyl phosphate to yield N-acetyl-L-glutamate 5-semialdehyde.
  Evidence for the pathway: by sequence model
